Reaction: (6S)-5,6,7,8-tetrahydrofolate (MNXM1103936) + 2 NADP(+) (MNXM5) = 2 H(+) (MNXM1) + folate (MNXM617) + 2 NADPH (MNXM738702)
Mass and charge balanced.

The same reaction in each source database:
- BiGG: 2 Nicotinamide adenine dinucleotide phosphate + 5,6,7,8-Tetrahydrofolate = 2 H+ + 2 Nicotinamide adenine dinucleotide phosphate - reduced + Folate
- KEGG: Tetrahydrofolate + 2 NADP+ <=> Folate + 2 NADPH + 2 H+
- SABIO-RK: 2 NADP+ + 5,6,7,8-Tetrahydrofolate = 2 H+ + 2 NADPH + Folate
- ModelSEED: 2 NADPH + 2 H+ + Folate = 2 NADP + Tetrahydrofolate
- VMH: 2 Nicotinamide adenine dinucleotide phosphate - reduced + h + Folate => 2 Nicotinamide adenine dinucleotide phosphate + 5,6,7,8-Tetrahydrofolate

Names: 5,6,7,8-Tetrahydrofolate:NADP+ oxidoreductase; 5,6,7,8-tetrahydrofolate:NADP+ oxidoreductase; R00940; dihydrofolate reductase; pteridine reductase
EC numbers: 1.5.1.3 (dihydrofolate reductase); 1.5.1.33 (pteridine reductase)
Source identifiers: BiGG THFOR2, KEGG R00940, SABIO-RK 1256, ModelSEED rxn12649, VMH FOLRrev
MetaNetX MNXR188902
